MNXR203879: reaction in the MetaNetX namespace

Reaction: PMF [side 1] + 1-hydroxy S-ibuprofen-glucuronide [side 1] = PMF [side 2] + 1-hydroxy S-ibuprofen-glucuronide [side 2]
Mass and charge balanced. Transport between compartments.

The same reaction in each source database:
- VMH 1HIBUPGLU_St2: 1-hydroxy S-ibuprofen-glucuronide [extracellular] + h [extracellular] => h [cytosol] + 1-hydroxy S-ibuprofen-glucuronide [cytosol]
- VMH 1HIBUPGLU_St2pp: 1-hydroxy S-ibuprofen-glucuronide [periplasm] + h [periplasm] => h [cytosol] + 1-hydroxy S-ibuprofen-glucuronide [cytosol]
